Type: synthetic organic

Targets:
1. TRPML1 [MCOLN1] (activator, activation; pEC50 7.3; human; PMID 22415822)
2. TRPML2 [MCOLN2] (activator, activation; human; PMID 22415822)
3. TRPML3 [MCOLN3] (activator, activation; human; PMID 22415822)

Ligand: ML SA1